ypjP to ypkP operon
Bacillus subtilis 168, SubtiWiki

Genes in order:
1. ypjP (BSU_21840): unknown
2. ypjQ (BSU_21830): unknown
3. thyB (BSU_21820): thymidylate synthase B
4. dfrA (BSU_21810): dihydrofolate reductase
5. ypkP (BSU_21800): unknown
